MNXR203568: reaction in the MetaNetX namespace

Reaction: 4-methylsulfanyl-2-oxobutanoate (MNXM276) + 3-hydroxy-L-kynurenine (MNXM728564) = 4-(2-amino-3-hydroxyphenyl)-2,4-dioxobutanoate (MNXM4997) + L-methionine (MNXM738804)
Mass and charge balanced.

The same reaction in each source database:
- Rhea 82423: 3-hydroxy-L-kynurenine + 4-methylsulfanyl-2-oxobutanoate = 4-(2-amino-3-hydroxyphenyl)-2,4-dioxobutanoate + L-methionine
